# capsular-polysaccharide endo-1,3-alpha-galactosidase
EC 3.2.1.87
Class: Hydrolases > Glycosylases > Glycosidases, i.e. enzymes that hydrolyse O- and S-glycosyl compounds
Systematic name: Aerobacter-capsular-polysaccharide galactohydrolase
Also called: polysaccharide depolymerase; capsular polysaccharide galactohydrolase

Reaction
Random hydrolysis of (1->3)-alpha-D-galactosidic linkages in Aerobacter aerogenes capsular polysaccharide

Comment
Hydrolyses the galactosyl-alpha-1,3-D-galactose linkages only in the complex substrate, bringing about depolymerization.

History
EC 3.2.1.87 created 1976

References
Yurewicz EC et al. Catalytic and molecular properties of a phage-induced capsular polysaccharide depolymerase. J Biol Chem 246:5607-16 (1971) PMID:5096084
Yurewicz EC et al. The structure of Aerobacter aerogenes capsular polysaccharide. J Biol Chem 246:5596-606 (1971) PMID:4328830
